# ntdR regulon

Organism: Bacillus subtilis 168
Source: SubtiWiki

transcriptional regulator (LacI family)

Activated targets (4):
Operon ntdA-ntdB-ntdC-glcP
  - ntdA (BSU_10550), pyridoxal phosphate-dependent
  - ntdB (BSU_10540), kanosamine-6-phosphate phosphatase
  - ntdC (BSU_10530), NAD-dependent glucose-6-phosphate dehydrogenase
  - glcP (BSU_10520), probable glucose/mannose:H+ symporter

Regulator gene: transcriptional regulator of the ntd operon (NtdR-NTD) (recent HGT island)
Locus: BSU_10560
References: PMID 21512256
